References for The Major Facilitator Superfamily (MFS) (TC 2.A.1) (part 2 of 8)

Chen, D.E., S. Podell, J.D. Sauer, M.S. Swanson, and M.H. Saier. (2008). The phagosomal nutrient transporter (Pht) family. Microbiology. 154: 42-53.
Chen, J., M. Yoshinaga, L.D. Garbinski, and B.P. Rosen. (2016). Synergistic interaction of glyceraldehydes-3-phosphate dehydrogenase and ArsJ, a novel organoarsenical efflux permease, confers arsenate resistance. Mol. Microbiol. 100: 945-953.
Chen, L., P. Jia, Y. Liu, R. Wang, Z. Yin, D. Hu, H. Ning, and Y. Ge. (2023). Fluoride exposure disrupts the cytoskeletal arrangement and ATP synthesis of HT-22 cell by activating the RhoA/ROCK signaling pathway. Ecotoxicol Environ Saf 254: 114718.
Chen, S.Y., C.J. Pan, K. Nandigama, B.C. Mansfield, S.V. Ambudkar, and J.Y. Chou. (2008). The glucose-6-phosphate transporter is a phosphate-linked antiporter deficient in glycogen storage disease type Ib and Ic. FASEB J. 22: 2206-2213.
Chen, W.J., S.Y. Huang, Y.W. Chen, Y.F. Liu, and R.S. Huang. (2023). Dietary Folate Deficiency Promotes Lactate Metabolic Disorders to Sensitize Lung Cancer Metastasis through MTOR-Signaling-Mediated Druggable Oncotargets. Nutrients 15:.
Chenaux, G., L. Matt, T.C. Hill, I. Kaur, X.B. Liu, L.M. Kirk, D.J. Speca, S.A. McMahon, K. Zito, J.W. Hell, and E. Díaz. (2016). Loss of SynDIG1 Reduces Excitatory Synapse Maturation But Not Formation In Vivo. eNeuro 3:.
Cheng, B., J. Liu, L. Gao, Z. Zhu, Y. Yang, S. Liu, and X. Wu. (2025). EMB-driven glioblastoma multiforme progression via the MCT4/GPX3 axis: therapeutic inhibition by Ganxintriol A. J Transl Med 23: 272.
Cheng, L.C., S. Baboo, C. Lindsay, L. Brusman, S. Martinez-Bartolomé, O. Tapia, X. Zhang, J.R. Yates, 3rd, and L. Gerace. (2019). Identification of new transmembrane proteins concentrated at the nuclear envelope using organellar proteomics of mesenchymal cells. Nucleus 10: 126-143.
Cheng, Q. and J.T. Park. (2002). Substrate specificity of the AmpG permease required for recycling of cell wall anhydro-muropeptides. J. Bacteriol. 184: 6434-6436.
Cheng, X., Q. Xie, and Y. Sun. (2023). Advances in nanomaterial-based targeted drug delivery systems. Front Bioeng Biotechnol 11: 1177151.
Chiabrando, D., L. Scietti, A.G. Prajica, F. Bertino, E. Tolosano, and F. Magnani. (2020). Expression and purification of the heme exporter FLVCR1a. Protein Expr Purif 172: 105637. [Epub: Ahead of Print]
Cho, Y.-H., E.-J. Kim, H.-J. Chung, J.-H. Choi, K.F. Chater, B.-E. Ahn, J.-H. Shin, and Y.-H. Roe. (2003). The pqrAB operon is responsible for paraquat resistance in Streptomyces coelicolor. J. Bacteriol. 185: 6756-6763.
Choquer, M., M.H. Lee, H.J. Bau, and K.R. Chung. (2007). Deletion of a MFS transporter-like gene in Cercospora nicotianae reduces cercosporin toxin accumulation and fungal virulence. FEBS Lett. 581: 489-494.
Chou, J.Y. and B.C. Mansfield. (2014). The SLC37 family of sugar-phosphate/phosphate exchangers. Curr Top Membr 73: 357-382.
Choudhary, A., H. Purohit, and P.S. Phale. (2017). Benzoate transport in Pseudomonas putida CSV86. FEMS Microbiol. Lett. 364:.
Christensen, M., T. Borza, G. Dandanell, A.-M. Gilles, O. Barzu, R.A. Kelln, and J. Neuhard. (2003). Regulation of expression of the 2-deoxy-D-ribose utilization regulon, deoQKPX, from Salmonella enterica serovar typhimurium. J. Bacteriol. 185: 6042-6050.
Clark, T.J., C. Momany, and E.L. Neidle. (2002). The benPK operon, proposed to play a role in transport, is part of a regulon for benzoate catabolism in Acinetobacter sp. strain ADP1. Microbiology 148: 1213-1223.
Clegg, S., F. Yu, L. Griffiths, and J.A. Cole. (2002). The roles of the polytopic membrane proteins NarK, NarU and NirC in Escherichia coli K-12: two nitrate and three nitrite transporters. Mol. Microbiol. 44: 143-155.
Clegg, S.J., W. Jia, and J.A. Cole. (2006). Role of the Escherichia coli nitrate transport protein, NarU, in survival during severe nutrient starvation and slow growth. Microbiology 152: 2091-2100.
Cliburn, R.A., A.R. Dunn, K.A. Stout, C.A. Hoffman, K.M. Lohr, A.I. Bernstein, E.J. Winokur, J. Burkett, Y. Shmitz, W.M. Caudle, and G.W. Miller. (2016). Immunochemical localization of vesicular monoamine transporter 2 (VMAT2) in mouse brain. J Chem Neuroanat. [Epub: Ahead of Print]
Colangeli, R., D. Helb, C. Vilchèze, M.H. Hazbón, C.G. Lee, H. Safi, B. Sayers, I. Sardone, M.B. Jones, R.D. Fleischmann, S.N. Peterson, W.R. Jacobs, Jr, and D. Alland. (2007). Transcriptional regulation of multi-drug tolerance and antibiotic-induced responses by the histone-like protein Lsr2 in M. tuberculosis. PLoS Pathog 3: e87.
Collier, L.S., N.N. Nichols, and E.L. Neidle. (1997). benK encodes a hydrophobic permease-like protein involved in benzoate degradation by Acinetobacter sp. strain ADP1. J. Bacteriol. 179: 5943-5946.
Condemine, G. (2000). Characterization of SotA and SotB, two Erwinia chrysanthemi proteins which modify isopropyl-β-D-thiogalactopyranoside and lactose induction of the Escherichia coli lac promoter. J. Bacteriol. 182: 1340-1345.
Cooper, G.J., B. Leighton, A.C. Willis, and A.J. Day. (1989). The amylin superfamily: a novel grouping of biologically active polypeptides related to the insulin A-chain. Prog Growth Factor Res 1: 99-105.
Costa, C., C. Pires, T.R. Cabrito, A. Renaudin, M. Ohno, H. Chibana, I. Sá-Correia, and M.C. Teixeira. (2013). Candida glabrata drug:H+ antiporter CgQdr2 confers imidazole drug resistance, being activated by transcription factor CgPdr1. Antimicrob. Agents Chemother. 57: 3159-3167.
Costa, C., J. Ribeiro, I.M. Miranda, A. Silva-Dias, M. Cavalheiro, S. Costa-de-Oliveira, A.G. Rodrigues, and M.C. Teixeira. (2016). Clotrimazole Drug Resistance in Candida glabrata Clinical Isolates Correlates with Increased Expression of the Drug:H+ Antiporters CgAqr1, CgTpo1_1, CgTpo3, and CgQdr2. Front Microbiol 7: 526.
Coucke, P.J., A. Willaert, M.W. Wessels, B. Callewaert, N. Zoppi, J. De Backer, J.E. Fox, G.M. Mancini, M. Kambouris, R. Gardella, F. Facchetti, P.J. Willems, R. Forsyth, H.C. Dietz, S. Barlati, M. Colombi, B. Loeys, and A. De Paepe. (2006). Mutations in the facilitative glucose transporter GLUT10 alter angiogenesis and cause arterial tortuosity syndrome. Nat. Genet. 38: 452-457.
Courville, P., M. Quick, and R.J. Reimer. (2010). Structure-function studies of the SLC17 transporter sialin identify crucial residues and substrate-induced conformational changes. J. Biol. Chem. 285: 19316-19323.
Crouch, M.L., M. Castor, J.E. Karlinsey, T. Kalhorn, and F.C. Fang (2008). Biosynthesis and IroC-dependent export of the siderophore salmochelin are essential for virulence of Salmonella enterica serovar Typhimurium. Mol Microbiol 67: 971-983.
Cui, G., M.K. Konciute, L. Ling, L. Esau, J.B. Raina, B. Han, O.R. Salazar, J.S. Presnell, N. Rädecker, H. Zhong, J. Menzies, P.A. Cleves, Y.J. Liew, C.J. Krediet, V. Sawiccy, M.J. Cziesielski, P. Guagliardo, J. Bougoure, M. Pernice, H. Hirt, C.R. Voolstra, V.M. Weis, J.R. Pringle, and M. Aranda. (2023). Molecular insights into the Darwin paradox of coral reefs from the sea anemone Aiptasia. Sci Adv 9: eadf7108.
Cui, H., L. Li, W. Wang, J. Shen, Z. Yue, X. Zheng, X. Zuo, B. Liang, M. Gao, X. Fan, X. Yin, C. Shen, C. Yang, C. Zhang, X. Zhang, Y. Sheng, J. Gao, Z. Zhu, D. Lin, A. Zhang, Z. Wang, S. Liu, L. Sun, S. Yang, Y. Cui, and X. Zhang. (2014). Exome sequencing identifies SLC17A9 pathogenic gene in two Chinese pedigrees with disseminated superficial actinic porokeratosis. J Med Genet 51: 699-704.
Cui, S., H. Xia, T. Chen, Y. Gu, X. Lv, Y. Liu, J. Li, G. Du, and L. Liu. (2020). Cell Membrane and Electron Transfer Engineering for Improved Synthesis of Menaquinone-7 in Bacillus subtilis. iScience 23: 100918. [Epub: Ahead of Print]
Cuív, P.O., P. Clarke, D. Lynch, and M. O'Connell. (2004). Identification of rhtX and fptX, novel genes encoding proteins that show homology and function in the utilization of the siderophores rhizobactin 1021 by Sinorhizobium meliloti and pyochelin by Pseudomonas aeruginosa, respectively. J. Bacteriol. 186: 2996-3005.
Cunningham P. and Naftalin RJ. (2014). Reptation-induced coalescence of tunnels and cavities in Escherichia Coli XylE transporter conformers accounts for facilitated diffusion. J Membr Biol. 247(11):1161-79.
Cunningham, P., Afzal-Ahmed, I., and Naftalin, R.J. (2006). Docking studies show that D-glucose and quercetin slide through the transporter GLUT1. J. Biol. Chem. 281: 5797-5803.
Cura, A.J. and A. Carruthers. (2010). Acute modulation of sugar transport in brain capillary endothelial cell cultures during activation of the metabolic stress pathway. J. Biol. Chem. 285: 15430-15439.
Cushion, M.T., M.S. Collins, T. Sesterhenn, A. Porollo, A.K. Vadukoot, and E.J. Merino. (2016). Functional Characterization of Pneumocystis carinii Inositol Transporter 1. MBio 7:.
Czech, L., C. Gertzen, S.H.J. Smits, and E. Bremer. (2022). Guilty by association: Importers, exporters and MscS-type mechanosensitive channels encoded in biosynthetic gene clusters for the stress-protectant ectoine. Environ Microbiol 24: 5306-5331.
Czeredys, M., L. Samluk, K. Michalec, K. Tułodziecka, K. Skowronek, and K.A. Nałęcz. (2013). Caveolin-1 - a novel interacting partner of organic cation/carnitine transporter (octn2): effect of protein kinase C on this interaction in rat astrocytes. PLoS One 8: e82105.
Czuba, L.C., K.M. Hillgren, and P.W. Swaan. (2018). Post-translational modifications of transporters. Pharmacol Ther 192: 88-99.
D''Angiolini, S., M.S. Basile, E. Mazzon, and A. Gugliandolo. (2023). In Silico Analysis Reveals the Modulation of Ion Transmembrane Transporters in the Cerebellum of Alzheimer''s Disease Patients. Int J Mol Sci 24:.
D'Argenio, D.A., A. Segura, W.M. Coco, P.V. Bünz, and L.N. Ornston. (1999). The physiological contribution of Acinetobacter PcaK, a transport system that acts upon protocatechuate, can be masked by the overlapping specificity of VanK. J. Bacteriol. 181: 3505-3515.
da Cunha, A.C., L.S. Gomes, F. Godoy-Santos, F. Faria-Oliveira, J.A. Teixeira, G.M.S. Sampaio, M.J.M. Trópia, I.M. Castro, C. Lucas, and R.L. Brandão. (2019). High-affinity transport, cyanide-resistant respiration, and ethanol production under aerobiosis underlying efficient high glycerol consumption by Wickerhamomyces anomalus. J Ind Microbiol Biotechnol 46: 709-723.
Dagher, F., A. Nickzad, J. Zheng, M. Hoffmann, and E. Déziel. (2021). Characterization of the biocontrol activity of three bacterial isolates against the phytopathogen Erwinia amylovora. Microbiologyopen 10: e1202.
Dahlin, A., E. Geier, S.L. Stocker, C.D. Cropp, E. Grigorenko, M. Bloomer, J. Siegenthaler, L. Xu, A.S. Basile, D.D. Tang-Liu, and K.M. Giacomini. (2013). Gene expression profiling of transporters in the solute carrier and ATP-binding cassette superfamilies in human eye substructures. Mol Pharm 10: 650-663.
Dakal, T.C., R. Kumar, and D. Ramotar. (2017). Structural modeling of human organic cation transporters. Comput Biol Chem 68: 153-163. [Epub: Ahead of Print]
Dang, S., L. Sun, Y. Huang, F. Lu, Y. Liu, H. Gong, J. Wang, and N. Yan. (2010). Structure of a fucose transporter in an outward-open conformation. Nature 467: 734-738.
Darley, P.I., J.A. Hellstern, J.I. Medina-Bellver, S. Marqués, B. Schink, and B. Philipp. (2007). Heterologous expression and identification of the genes involved in anaerobic degradation of 1,3-dihydroxybenzene (resorcinol) in Azoarcus anaerobius. J. Bacteriol. 189: 3824-3833.
Dashtbani-Roozbehani, A., M. Chitsaz, and M.H. Brown. (2023). The role of TMS 12 in the staphylococcal multidrug efflux protein QacA. J Antimicrob Chemother. [Epub: Ahead of Print]
Date, S.S., C.Y. Chen, Y. Chen, and M. Jansen. (2016). Experimentally optimized threading structures of the proton-coupled folate transporter. FEBS Open Bio 6: 216-230.
David, C., C.A. Arango-Franco, M. Badonyi, J. Fouchet, G.I. Rice, B. Didry-Barca, L. Maisonneuve, L. Seabra, R. Kechiche, C. Masson, A. Cobat, L. Abel, E. Talouarn, V. Béziat, C. Deswarte, K. Livingstone, C. Paul, G. Malik, A. Ross, J. Adam, J. Walsh, S. Kumar, D. Bonnet, C. Bodemer, B. Bader-Meunier, J.A. Marsh, J.L. Casanova, Y.J. Crow, B. Manoury, M.L. Frémond, J. Bohlen, and A. Lepelley. (2024). Gain-of-function human UNC93B1 variants cause systemic lupus erythematosus and chilblain lupus. J Exp Med 221:.
de Ramón-Carbonell, M., M. López-Pérez, L. González-Candelas, and P. Sánchez-Torres. (2019). Transporter Contributes to Fungicide Resistance and Fungal Virulence during Citrus Fruit Infection. J Fungi (Basel) 5:.
De Zutter JK., Levine KB., Deng D. and Carruthers A. (2013). Sequence determinants of GLUT1 oligomerization: analysis by homology-scanning mutagenesis. J Biol Chem. 288(28):20734-44.
Deng, D., P. Sun, C. Yan, M. Ke, X. Jiang, L. Xiong, W. Ren, K. Hirata, M. Yamamoto, S. Fan, and N. Yan. (2015). Molecular basis of ligand recognition and transport by glucose transporters. Nature 526: 391-396.
Deng, Z., W. Peng, Z. Lu, and M. Fu. (2021). [Cloning and expression pattern of phosphate transporter 1;1 cDNA sequence from Spirodela polyrrhiza]. Sheng Wu Gong Cheng Xue Bao 37: 2474-2482.
Di Daniel, E., M.H. Mok, E. Mead, C. Mutinelli, E. Zambello, L.L. Caberlotto, T.J. Pell, C.J. Langmead, A.J. Shah, G. Duddy, J.N. Kew, and P.R. Maycox. (2009). Evaluation of expression and function of the H+/myo-inositol transporter HMIT. BMC Cell Biol 10: 54.
Diallinas, G. (2017). Transceptors as a functional link of transporters and receptors. Microb Cell 4: 69-73.
Diao, J., S. Li, L. Ma, P. Zhang, J. Bai, J. Wang, X. Ma, and W. Ma. (2021). Genome-Wide Analysis of Major Facilitator Superfamily and Its Expression in Response of Poplar to. Front Genet 12: 769888.
Díaz, E., A. Ferrández, and J.L. García. (1998). Characterization of the hca cluster encoding the dioxygenolytic pathway for initial catabolism of 3-phenylpropionic acid in Escherichia coli K-12. J. Bacteriol. 180: 2915-2923.
Dietvorst, J., J. Londesborough, and H.Y. Steensma. (2005). Maltotriose utilization in lager yeast strains: MTT1 encodes a maltotriose transporter. Yeast 22: 775-788.
Dietvorst, J., K. Karhumaa, M.C. Kielland-Brandt, and A. Brandt. (2010). Amino acid residues involved in ligand preference of the Snf3 transporter-like sensor in Saccharomyces cerevisiae. Yeast 27: 131-138.
Diezemann, A. and E. Boles. (2003). Functional characterization of the Frt1 sugar transporter and of fructose uptake in Kluyveromyces lactis. Curr. Genet. 43: 281-288.
Divito, C.B., K. Steece-Collier, D.T. Case, S.P. Williams, J.A. Stancati, L. Zhi, M.E. Rubio, C.E. Sortwell, T.J. Collier, D. Sulzer, R.H. Edwards, H. Zhang, and R.P. Seal. (2015). Loss of VGLUT3 Produces Circadian-Dependent Hyperdopaminergia and Ameliorates Motor Dysfunction and l-Dopa-Mediated Dyskinesias in a Model of Parkinson''s Disease. J. Neurosci. 35: 14983-14999.
Dmitrieva, N., S. Gholami, C. Alleva, P. Carloni, M. Alfonso-Prieto, and C. Fahlke. (2024). Transport mechanism of DgoT, a bacterial homolog of SLC17 organic anion transporters. EMBO. J. [Epub: Ahead of Print]
Do, H.Q. and M. Jansen. (2022). Cell-Free Expression of Proton-Coupled Folate Transporter in the Presence of Nanodiscs. Methods Mol Biol 2507: 425-444.
Do, H.Q., C.M. Bassil, E.I. Andersen, and M. Jansen. (2021). Impact of nanodisc lipid composition on cell-free expression of proton-coupled folate transporter. PLoS One 16: e0253184.
Doege, H., A. Schürmann, G. Bahrenberg, A. Brauers, and H.G. Joost. (2000).
GLUT8, a novel member of the sugar transport facilitator family with glucose transport activity. J. Biol. Chem. 275: 16275-16280.
Domingos, L.T.S., D.C. de Moraes, M.F.C. Santos, J.A.R. Curvelo, B. Bayona-Pacheco, E.A. Marquez, A.W.B. Martinez, R.G.S. Berlinck, and A. Ferreira-Pereira. (2024). Batzelladine D, a Marine Natural Product, Reverses the Fluconazole Resistance Phenotype Mediated by Transmembrane Transporters in and Interferes with Its Biofilm: An In Vitro and In Silico Study. Mar Drugs 22:.
Doran, J., C. Walters, V. Kyle, P. Wooding, R. Hammett-Burke, and W.H. Colledge. (2016). Mfsd14a (Hiat1) gene disruption causes globozoospermia and infertility in male mice. Reproduction 152: 91-99.
Dos Santos, T.G., A.S. Melgarejo, R. Ligabue-Braun, and D.L. de Oliveira. (2025). Phylogenetic and Structural Analyses of Vesicular Glutamate Transporters. Mol Neurobiol 62: 11962-11971.
Dowhan, W. and M. Bogdanov. (2011). Lipid-protein interactions as determinants of membrane protein structure and function. Biochem Soc Trans 39: 767-774.
Drobiova, H., G. Alhamar, R. Ahmad, F. Al-Mulla, and A. Al Madhoun. (2025). GLUT4 Trafficking and Storage Vesicles: Molecular Architecture, Regulatory Networks, and Their Disruption in Insulin Resistance. Int J Mol Sci 26:.
Du, X., J. Li, M. Li, X. Yang, Z. Qi, B. Xu, W. Liu, Z. Xu, and Y. Deng. (2020). Research progress on the role of type I vesicular glutamate transporter (VGLUT1) in nervous system diseases. Cell Biosci 10: 26.
Duan, P., J. Wu, and G. You. (2011). Mutational analysis of the role of GXXXG motif in the function of human organic anion transporter 1 (hOAT1). Int J Biochem Mol Biol 2: 1-7.
Dube, F., A. Hinas, N. Delhomme, M. Åbrink, S. Svärd, and E. Tydén. (2023). Transcriptomics of ivermectin response in Caenorhabditis elegans: Integrating abamectin quantitative trait loci and comparison to the Ivermectin-exposed DA1316 strain. PLoS One 18: e0285262.
Duffy, S.P., J. Shing, P. Saraon, L.C. Berger, M.V. Eiden, A. Wilde, and C.S. Tailor. (2010). The Fowler syndrome-associated protein FLVCR2 is an importer of heme. Mol. Cell Biol. 30: 5318-5324.
Dumitrescu, A.M., X.H. Liao, T.B. Best, K. Brockmann, and S. Refetoff. (2004). A novel syndrome combining thyroid and neurological abnormalities is associated with mutations in a monocarboxylate transporter gene. Am J Hum Genet 74: 168-175.
Durães, F., M. Pinto, and E. Sousa. (2018). Medicinal Chemistry Updates on Bacterial Efflux Pump Modulators. Curr. Med. Chem. 25: 6030-6069.
Eames, M. and T. Kortemme. (2012). Cost-benefit tradeoffs in engineered lac operons. Science 336: 911-915.
Ebert, K., M. Ewers, I. Bisha, S. Sander, T. Rasputniac, H. Daniel, I. Antes, and H. Witt. (2017). Identification of essential amino acids for glucose transporter 5 (GLUT5)- mediated fructose transport. J. Biol. Chem. [Epub: Ahead of Print]
Egenberger B., Gorboulev V., Keller T., Gorbunov D., Gottlieb N., Geiger D., Mueller TD. and Koepsell H. (2012). A substrate binding hinge domain is critical for transport-related structural changes of organic cation transporter 1. J Biol Chem. 287(37):31561-73.
Ekici, S., H. Yang, H.G. Koch, and F. Daldal. (2012). Novel transporter required for biogenesis of cbb3-type cytochrome c oxidase in Rhodobacter capsulatus. MBio 3:.
Elkins, C.A. and D.C. Savage. (1998). Identification of genes encoding conjugated bile salt hydrolase and transport in Lactobacillus johnsonii 100-100. J. Bacteriol. 180: 4344-4349.
Elkins, C.A. and D.C. Savage. (2003). CbsT2 from Lactobacillus johnsonii 100-100 is a transport protein of the major facilitator superfamily that facilitates bile acid antiport. J. Mol. Microbiol. Biotechnol. 6: 76-87.
Elkins, C.A. and L.B. Mullis. (2006). Mammalian steroid hormones are substrates for the major RND- and MFS-type tripartite multidrug efflux pumps of Escherichia coli. J. Bacteriol. 188: 1191-1195.
Elkins, C.A., S.A. Moser, and D.C. Savage. (2001). Genes encoding bile salt hydrolases and conjugated bile salt transporters in Lactobacillus johnsonii 100-100 and other Lactobacillus species. Microbiology (Reading) 147: 3403-3412.
Ellis, D.A., V. Mustonen, M. Rodríguez-López, C. Rallis, M. Malecki, D.C. Jeffares, and J. Bähler. (2018). Uncovering Natural Longevity Alleles from Intercrossed Pools of Aging Fission Yeast Cells. Genetics. [Epub: Ahead of Print]
Enomoto, A., H. Kumura, A. Chairoungdua, Y. Shigeta, P. Jutabha, S.H. Cha, M. Hosoyamada, M. Takeda, T. Sekine, T. Igarashi, H. Matsuo, Y. Kikuchi, T. Oda, K. Ichida, T. Hosoya, K. Shimokata, T. Niwa, Y. Kanai, and H. Endou. (2002). Molecular identification of a renal urate-anion exchanger that regulates blood urate levels. Nature 417: 447-450.
Enomoto, A., M.F. Wempe, H. Tsuchida, H.J. Shin, S.H. Cha, N. Anzai, A. Goto, A. Sakamoto, T. Niwa, Y. Kanai, M.W. Anders, and H. Endou. (2002). Molecular identification of a novel carnitine transporter specific to human testis. Insights into the mechanism of carnitine recognition. J. Biol. Chem. 277: 36262-36271.
Eraly, S.A., B.A. Hamilton, and S.K. Nigam. (2003). Organic anion and cation transporters occur in pairs of similar and similarly expressed genes. Biochem. Biophys. Res. Commun. 300: 333-342.
Eraly, S.A., J.C. Monte, and S.K. Nigam. (2004). Novel slc22 transporter homologs in fly, worm, and human clarify the phylogeny of organic anion and cation transporters. Physiol Genomics 18: 12-24.
Eraly, S.A., K.T. Bush, R.V. Sampogna, V. Bhatnagar, and S.K. Nigam. (2003). The molecular biology of organic anion transporters: from DNA to FDA? Mol. Pharmacol. in press.
Eraly, S.A., V. Vallon, T. Rieg, J.A. Gangoiti, W.R. Wikoff, G. Siuzdak, B.A. Barshop, and S.K. Nigam. (2008). Multiple organic anion transporters contribute to net renal excretion of uric acid. Physiol Genomics 33: 180-192.
Erb, R.W., K.N. Timmis, and D.H. Pieper DH. (1998). Characterization of a gene cluster from Ralstonia eutropha JMP134 encoding metabolism of 4-methylmuconolactone. Gene. 206: 53-62.
Erickson, J.D., M.K. Schafer, T.I. Bonner, L.E. Eiden, and E. Weihe. (1996). Distinct pharmacological properties and distribution in neurons and endocrine cells of two isoforms of the human vesicular monoamine transporter. Proc. Natl. Acad. Sci. USA 93: 5166-5171.
Ernst, C.M., P. Staubitz, N.N. Mishra, S.J. Yang, G. Hornig, H. Kalbacher, A.S. Bayer, D. Kraus, and A. Peschel. (2009). The bacterial defensin resistance protein MprF consists of separable domains for lipid lysinylation and antimicrobial peptide repulsion. PLoS Pathog 5: e1000660.
Ernst, C.M., S. Kuhn, C.J. Slavetinsky, B. Krismer, S. Heilbronner, C. Gekeler, D. Kraus, S. Wagner, and A. Peschel. (2015). The lipid-modifying multiple Peptide resistance factor is an oligomer consisting of distinct interacting synthase and flippase subunits. MBio 6:.
Erro, R., K.P. Bhatia, A.J. Espay, and P. Striano. (2017). The epileptic and nonepileptic spectrum of paroxysmal dyskinesias: Channelopathies, synaptopathies, and transportopathies. Mov Disord. [Epub: Ahead of Print]
Essand, M., S. Vikman, J. Grawé, L. Gedda, C. Hellberg, K. Oberg, T.H. Totterman, and V. Giandomenico. (2005). Identification and characterization of a novel splicing variant of vesicular monoamine transporter 1. J Mol Endocrinol 35: 489-501.
Evers, M.E., H. Trip, M.A. van den Berg, R.A. Bovenberg, and A.J. Driessen. (2004). Compartmentalization and transport in β-lactam antibiotics biosynthesis. Adv Biochem Eng Biotechnol 88: 111-135.
Fàbrega, A., R.G. Martin, J.L. Rosner, M.M. Tavio, and J. Vila. (2010). Constitutive SoxS expression in a fluoroquinolone-resistant strain with a truncated SoxR protein and identification of a new member of the marA-soxS-rob regulon, mdtG. Antimicrob. Agents Chemother. 54: 1218-1225.
Fan, Y., H. Wang, Z. Yu, Z. Liang, Y. Li, and G. You. (2022). Inhibition of proteasome, but not lysosome, upregulates organic anion transporter 3 in vitro and in vivo. Biochem Pharmacol 208: 115387. [Epub: Ahead of Print]
Fang H., Wu Y., Guo J., Rong J., Ma L., Zhao Z., Zuo D. and Peng S. (2012). T-2 toxin induces apoptosis in differentiated murine embryonic stem cells through reactive oxygen species-mediated mitochondrial pathway. Apoptosis. 17(8):895-907.
Fang, L., J. Hou, Y. Cao, J.J. Shan, and J. Zhao. (2020). Spinster homolog 2 in cancers, its functions and mechanisms. Cell Signal 109821. [Epub: Ahead of Print]
Fang, X., Y. Liu, W. Xiao, N. Zhao, C. Zhu, D. Yu, and Y. Zhao. (2021). Prognostic SLC family genes promote cell proliferation, migration, and invasion in hepatocellular carcinoma. Acta Biochim Biophys Sin (Shanghai) 53: 1065-1075.
Farrow, M.F. and E.J. Rubin. (2008). Function of a mycobacterial major facilitator superfamily pump requires a membrane-associated lipoprotein. J. Bacteriol. 190: 1783-1791.
Farsi, Z., J. Preobraschenski, G. van den Bogaart, D. Riedel, R. Jahn, and A. Woehler. (2016). Single-vesicle imaging reveals different transport mechanisms between glutamatergic and GABAergic vesicles. Science 351: 981-984.
Farwick, A., S. Bruder, V. Schadeweg, M. Oreb, and E. Boles. (2014). Engineering of yeast hexose transporters to transport D-xylose without inhibition by D-glucose. Proc. Natl. Acad. Sci. USA 111: 5159-5164.
Fei, H., T. Karnezis, R.J. Reimer, and D.E. Krantz. (2007). Membrane topology of the Drosophila vesicular glutamate transporter. J Neurochem 101: 1662-1671.
Fernandez-Aguado M., Martin JF., Rodriguez-Castro R., Garcia-Estrada C., Albillos SM., Teijeira F. and Ullan RV. (2014). New insights into the isopenicillin N transport in Penicillium chrysogenum. Metab Eng. 22:89-103.
Fernández-Aguado, M., R.V. Ullán, F. Teijeira, R. Rodríguez-Castro, and J.F. Martín. (2013). The transport of phenylacetic acid across the peroxisomal membrane is mediated by the PaaT protein in Penicillium chrysogenum. Appl. Microbiol. Biotechnol. 97: 3073-3084.
Ferrada, E. and G. Superti-Furga. (2022). A structure and evolutionary-based classification of solute carriers. iScience 25: 105096.
Ferreira, C., F. van Voorst, A. Martins, L. Neves, R. Oliveira, M.C. Kielland-Brandt, C. Lucas, and A. Brandt. (2005). A member of the sugar transporter family, Stl1p is the glycerol/H+ symporter in Saccharomyces cerevisiae. Mol. Biol. Cell 16: 2068-2076.
Ferreira, M.J. and I. Sá-Nogueira. (2010). A multitask ATPase serving different ABC-type sugar importers in Bacillus subtilis. J. Bacteriol. 192: 5312-5318.
Filippo, C.A., O. Ardon, and N. Longo. (2011). Glycosylation of the OCTN2 carnitine transporter: study of natural mutations identified in patients with primary carnitine deficiency. Biochim. Biophys. Acta. 1812: 312-320.
Fiorentino, G., R. Ronca, R. Cannio, M. Rossi, and S. Bartolucci. (2007). MarR-like transcriptional regulator involved in detoxification of aromatic compounds in Sulfolobus solfataricus. J. Bacteriol. 189: 7351-7360.
Fisel P., Stuhler V., Bedke J., Winter S., Rausch S., Hennenlotter J., Nies AT., Stenzl A., Scharpf M., Fend F., Kruck S., Schwab M. and Schaeffeler E. (2015). MCT4 surpasses the prognostic relevance of the ancillary protein CD147 in clear cell renal cell carcinoma. Oncotarget. 6(31):30615-27.
Floyd, J.L., K.P. Smith, S.H. Kumar, J.T. Floyd, and M.F. Varela. (2010). LmrS is a multidrug efflux pump of the major facilitator superfamily from Staphylococcus aureus. Antimicrob. Agents Chemother. 54: 5406-5412.
Fluman, N., D. Cohen-Karni, T. Weiss, and E. Bibi. (2009). A promiscuous conformational switch in the secondary multidrug transporter MdfA. J. Biol. Chem. 284: 32296-32304.
Fomenko, D.E., A.Z. Metlitskaya, J. Péduzzi, C. Goulard, G.S. Katrukha, L.V. Gening, S. Rebuffat, and I.A. Khmel. (2003). Microcin C51 plasmid genes: possible source of horizontal gene transfer. Antimicrob. Agents Chemother. 47: 2868-2874.
Fonseca, M.V., J.D. Sauer, S. Crepin, B. Byrne, and M.S. Swanson. (2014). The phtC-phtD locus equips Legionella pneumophila for thymidine salvage and replication in macrophages. Infect. Immun. 82: 720-730.
Foong, W.E., H.K. Tam, J.J. Crames, B. Averhoff, and K.M. Pos. (2019). The chloramphenicol/H+ antiporter CraA of Acinetobacter baumannii AYE reveals a broad substrate specificity. J Antimicrob Chemother 74: 1192-1201.
Forment, J.V., M. Flipphi, D. Ramón, L. Ventura, and A.P. Maccabe. (2006). Identification of the mstE gene encoding a glucose-inducible, low affinity glucose transporter in Aspergillus nidulans. J. Biol. Chem. 281: 8339-8346.
Fox, V., F. Santoro, G. Pozzi, and F. Iannelli. (2021). Predicted transmembrane proteins with homology to Mef(A) are not responsible for complementing mef(A) deletion in the mef(A)-msr(D) macrolide efflux system in Streptococcus pneumoniae. BMC Res Notes 14: 432.
Franza, T., B. Mahé, and D. Expert. (2005). Erwinia chrysanthemi requires a second iron transport route dependent of the siderophore achromobactin for extracellular growth and plant infection. Mol. Microbiol. 55: 261-275.
Fredriksson, R., S. Sreedharan, K. Nordenankar, J. Alsiö, F.A. Lindberg, A. Hutchinson, A. Eriksson, S. Roshanbin, D.M. Ciuculete, A. Klockars, A. Todkar, M.G. Hägglund, S.V. Hellsten, V. Hindlycke, &.#.1.9.7.;. Västermark, G. Shevchenko, G. Olivo, C. K, K. Kullander, A. Moazzami, J. Bergquist, P.K. Olszewski, and H.B. Schiöth. (2019). The polyamine transporter Slc18b1(VPAT) is important for both short and long time memory and for regulation of polyamine content in the brain. PLoS Genet 15: e1008455. [Epub: Ahead of Print]
Friesema, E.C.H., S. Ganguly, A. Abdalla, J.E. Manning Fox, A.P. Halestrap, and T.J. Visser. (2003). Identification of monocarboxylate transporter 8 as a specific thyroid hormone transporter. J. Biol. Chem. 278: 40128-40135.
Frohlich, K.M. and J.P. Audia. (2013). Dual mechanisms of metabolite acquisition by the obligate intracytosolic pathogen Rickettsia prowazekii reveal novel aspects of triose phosphate transport. J. Bacteriol. 195: 3752-3760.
Fu, D. and P.C. Maloney. (1998). Structure-function relationships in OxlT, the oxalate/formate transporter of Oxalobacter formigenes. Topological features of transmembrane helix 11 as visualized by site-directed fluorescent labeling. J. Biol. Chem. 273: 17962-17967.
Fu, D., R.I. Sarker, K. Abe, E. Bolton, and P.C. Maloney. (2001). Structure/function relationships in OxlT, the oxalate-formate transporter of oxalobacter formigenes. Assignment of transmembrane helix 11 to the translocation pathway. J. Biol. Chem. 276: 8753-8760.
Fujisaki, S., S. Ohnuma, T. Horiuchi, I. Takahashi, S. Tsukui, Y. Nishimura, T. Nishino, M. Kitabatake, and H. Inokuchi. (1996). Cloning of a gene from Escherichia coli that confers resistance to fosmidomycin as a consequence of amplification. Gene 175: 83-87.
Fukuda, M., H. Takeda, H.E. Kato, S. Doki, K. Ito, A.D. Maturana, R. Ishitani, and O. Nureki. (2015). Structural basis for dynamic mechanism of nitrate/nitrite antiport by NarK. Nat Commun 6: 7097.
Fukuhara, S., S. Simmons, S. Kawamura, A. Inoue, Y. Orba, T. Tokudome, Y. Sunden, Y. Arai, K. Moriwaki, J. Ishida, A. Uemura, H. Kiyonari, T. Abe, A. Fukamizu, M. Hirashima, H. Sawa, J. Aoki, M. Ishii, and N. Mochizuki. (2012). The sphingosine-1-phosphate transporter Spns2 expressed on endothelial cells regulates lymphocyte trafficking in mice. J Clin Invest 122: 1416-1426.
Fukui, K., K. Nanatani, M. Nakayama, Y. Hara, M. Tokura, and K. Abe. (2019). Corynebacterium glutamicum CgynfM encodes a dicarboxylate transporter applicable to succinate production. J Biosci Bioeng 127: 465-471.
Furrer, J.L., D.N. Sanders, I.G. Hook-Barnard, and M.A. McIntosh. (2002). Export of the siderophore enterobactin in Escherichia coli: involvement of a 43 kDa membrane exporter. Mol. Microbiol. 44: 1225-1234.
Gaballa, A., M. Cao, and J.D. Helmann. (2003). Two MerR homologues that affect copper induction of the Bacillus subtilis copZA operon. Microbiology 149: 3413-3421.
Galazka, J.M., C. Tian, W.T. Beeson, B. Martinez, N.L. Glass, and J.H. Cate. (2010). Cellodextrin transport in yeast for improved biofuel production. Science 330: 84-86.
Galochkina, T., M. Ng Fuk Chong, L. Challali, S. Abbar, and C. Etchebest. (2019). New insights into GluT1 mechanics during glucose transfer. Sci Rep 9: 998.
Ganapathy, M.E., W. Huang, D.P. Rajan, A.L. Carter, M. Sugawara, K. Iseki, F.H. Leibach, and V. Ganapathy. (2000). β-lactam antibiotics as substrates for OCTN2, an organic cation/carnitine transporter. J. Biol. Chem. 275: 1699-1707.
Gao, H., J. Liang, J. Duan, L. Chen, H. Li, T. Zhen, F. Zhang, Y. Dong, H. Shi, and A. Han. (2021). A Prognosis Marker SLC2A3 Correlates With EMT and Immune Signature in Colorectal Cancer. Front Oncol 11: 638099.
Gao, W., C. Li, F. Wang, Y. Yang, L. Zhang, Z. Wang, X. Chen, M. Tan, G. Cao, and G. Zong. (2023). An efflux pump in genomic island GI-M202a mediates the transfer of polymyxin B resistance in Pandoraea pnomenusa M202. Int Microbiol 1-14. [Epub: Ahead of Print]
Gao, Z., L. Maurousset, R. Lemoine, S.D. Yoo, S. van Nocker, and W. Loescher. (2003). Cloning, expression, and characterization of sorbitol transporters from developing sour cherry fruit and leaf sink tissues. Plant Physiol. 131: 1566-1575.
Garcia, D.L. and J.P. Dillard. (2008). Mutations in ampG or ampD affect peptidoglycan fragment release from Neisseria gonorrhoeae. J. Bacteriol. 190: 3799-3807.
Garcia-Dominguez, M., L. Lopez-Maury, F.J. Florencio, and J.C. Reyes. (2000). A gene cluster involved in metal homeostasis in the cyanobacterium Synechocystis sp. strain PCC 6803. J. Bacteriol. 182: 1507-1514.
Garrido, D., J. Busscher, and A.J. van Tunen. (2006). Promoter activity of a putative pollen monosaccharide transporter in Petunia hybrida and characterisation of a transposon insertion mutant. Protoplasma 228: 3-11.
Gbelska, Y., J.J. Krijger, and K.D. Breunig. (2006). Evolution of gene families: the multidrug resistance transporter genes in five related yeast species. FEMS Yeast Res 6: 345-355.
Geistlinger, K., J.D.R. Schmidt, and E. Beitz. (2023). Human monocarboxylate transporters accept and relay protons via the bound substrate for selectivity and activity at physiological pH. PNAS Nexus 2: pgad007.
George, R.L., X. Wu, W. Huang, Y.J. Fei, F.H. Leibach, and V. Ganapathy. (1999). Molecular cloning and functional characterization of a polyspecific organic anion transporter from Caenorhabditis elegans. J Pharmacol Exp Ther 291: 596-603.
Gerin, I., M. Veiga-da-Cunha, Y. Achouri, J.F. Collet, and E.V. Schaftingen. (1999). Sequence of a putative glucose 6-phosphate translocase, mutated in glycogen storage disease type Ib. Fed. Euro. Biochem. 419: 235-238.
Ghosh, C., T. Kundu, T. Pathak, S. Saini, N. Das, S. Saini, D. Sircar, P. Kumar, and P. Roy. (2025). Indian lychee honey ameliorates hepatic glucose uptake by regulating the ChREBP/Glut4 axis under insulin-resistant conditions. Food Funct 16: 2031-2056.
Ghssein, G., C. Brutesco, L. Ouerdane, C. Fojcik, A. Izaute, S. Wang, C. Hajjar, R. Lobinski, D. Lemaire, P. Richaud, R. Voulhoux, A. Espaillat, F. Cava, D. Pignol, E. Borezée-Durant, and P. Arnoux. (2016). Biosynthesis of a broad-spectrum nicotianamine-like metallophore in Staphylococcus aureus. Science 352: 1105-1109.
Girardi, E., A. César-Razquin, S. Lindinger, K. Papakostas, J. Konecka, J. Hemmerich, S. Kickinger, F. Kartnig, B. Gürtl, K. Klavins, V. Sedlyarov, A. Ingles-Prieto, G. Fiume, A. Koren, C.H. Lardeau, R. Kumaran Kandasamy, S. Kubicek, G.F. Ecker, and G. Superti-Furga. (2020). A widespread role for SLC transmembrane transporters in resistance to cytotoxic drugs. Nat Chem Biol 16: 469-478.
Girgis, J., D. Yang, I. Chakroun, Y. Liu, and A. Blais. (2021). Six1 promotes skeletal muscle thyroid hormone response through regulation of the MCT10 transporter. Skelet Muscle 11: 26.
Giri, D., V. Govindaraj, S. Kumar, H. Ungati, and G. Mugesh. (2024). A Highly Selective Fluorescent Probe for Monitoring the Thyroid Hormone Transporter Activity in Mammalian Cells. Chemistry 30: e202401719.
Girin T., El-Kafafi el-S., Widiez T., Erban A., Hubberten HM., Kopka J., Hoefgen R., Gojon A. and Lepetit M. (2010). Identification of Arabidopsis mutants impaired in the systemic regulation of root nitrate uptake by the nitrogen status of the plant. Plant Physiol. 153(3):1250-60.